MNXR150424: (S)-reticuline,NADPH:oxygen oxidoreductase (C-C phenol-coupling; (S)-corytuberine-forming)

Reaction: (S)-reticuline (MNXM1059) + [Reduced NADPH---hemoprotein reductase] (MNXM728239) + O2 (MNXM735438) = (S)-corytuberine (MNXM5395) + [Oxidized NADPH---hemoprotein reductase] (MNXM729103) + 2 H2O (WATER)
Not balanced or not checked.
EC numbers: 1.14.19.51 ((S)-corytuberine synthase)

The same reaction in each source database:
- KEGG R08790 ((S)-reticuline,NADPH:oxygen oxidoreductase (C-C phenol-coupling; (S)-corytuberine-forming)): (S)-Reticuline + [Reduced NADPH---hemoprotein reductase] + Oxygen <=> (S)-Corytuberine + [Oxidized NADPH---hemoprotein reductase] + 2 H2O
